Relations of Homo sapiens MRPL57 in Comparative Toxicogenomics Database, through Pathway Commons

MRPL57 is affected by 3',5'-cyclic UMP; Arsenic Trioxide [PMID 20458559]; Resveratrol [PMID 23557933]; acrylamide [PMID 32763439]; bisphenol A [PMID 33376534]; copper(II) sulfate [PMID 19549813]; coumestrol [PMID 19167446]; disodium selenite [PMID 18175754]; doxorubicin [PMID 29803840]; ethyl methanesulfonate [PMID 23649840]; methyl methanesulfonate [PMID 23649840]; methylmercury chloride [PMID 28001369]; ribonucleotide; urethane [PMID 28818685]; valproic acid [PMID 19101580].